MNXR158248: HMR 0166

Reaction: pentanoyl-CoA (MNXM1104372) [side 1] = pentanoyl-CoA (MNXM1104372) [side 2]
Mass and charge balanced. Transport between compartments.

The same reaction in each source database:
- BiGG HMR_0166 (HMR 0166): Pentanoyl Coenzyme A [mitochondrion] = Pentanoyl Coenzyme A [cytosol]
- VMH HMR_0166: Pentanoyl Coenzyme A [cytosol] => Pentanoyl Coenzyme A [mitochondrion]
